superpathway of demethylmenaquinol-9 biosynthesis

10 reactions in ModelSEED biochemistry, ordered through shared intermediates.

1. geranyl-diphosphate:isopentenyl-diphosphate transtransferase (adding 7 isopentenyl units) (rxn16110): 7 Isopentenyldiphosphate + Geranyldiphosphate => 7 PPi + Solanesyl diphosphate. EC 2.5.1.84
2. RXN-9204.c (rxn21345): H+ + Solanesyl diphosphate + 1-4-Dihydroxy-2-naphthoate => CO2 + PPi + DMKH2-9. EC 2.5.1.74
3. unnamed reaction (rxn45134): (nothing) => Chorismate. EC 5.4.4.2
4. chorismate hydroxymutase (rxn01258): Chorismate <=> Isochorismate. EC 5.4.4.2, 5.4.99.6; dG'0 0.2 +/- 0.1 kcal/mol (openTECR)
5. 2-succinyl-5-enolpyruvyl-6-hydroxy-3-cyclohexene-1-carboxylate synthase (rxn11702): 2-Oxoglutarate + H+ + Isochorismate <=> CO2 + 2-Succinyl-5-enolpyruvyl-6-hydroxy-3-cyclohexene-1-carboxylate. EC 2.2.1.9
6. 2-succinyl-6-hydroxy-2,4-cyclohexadiene-1-carboxylate synthase (rxn11703): 2-Succinyl-5-enolpyruvyl-6-hydroxy-3-cyclohexene-1-carboxylate => Pyruvate + SHCHC. EC 4.2.99.20
7. (1R,6R)-6-hydroxy-2-succinylcyclohexa-2,4-diene-1-carboxylate hydrolyase (2-succinylbenzoate-forming) (rxn02832): SHCHC => H2O + Succinylbenzoate. EC 4.2.1.113
8. O-Succinylbenzoate:CoA ligase (AMP-forming) (rxn02831): ATP + CoA + Succinylbenzoate <=> PPi + AMP + Succinylbenzoyl-CoA. EC 6.2.1.26; dG'0 -3.2 +/- 1.6 kcal/mol (dGPredictor)
9. 4-(2-carboxyphenyl)-4-oxobutanoyl-CoA dehydratase (cyclizing) (rxn05024): H+ + Succinylbenzoyl-CoA => H2O + 1,4-Dihydroxy-2-naphthoyl-CoA. EC 4.1.3.36
10. 1,4-dihydroxy-2-naphthoyl-CoA hydrolase (rxn05023): H2O + 1,4-Dihydroxy-2-naphthoyl-CoA => CoA + H+ + 1-4-Dihydroxy-2-naphthoate. EC 3.1.2.28; dG'0 -6.9 +/- 0.4 kcal/mol (eQuilibrator)

Classes: Demethylmenaquinol Biosynthesis; Menaquinol Biosynthesis; Quinol and Quinone Biosynthesis; Cofactor, Prosthetic Group, Electron Carrier, and Vitamin Biosynthesis

Contained in: superpathway of menaquinol-9 biosynthesis

Contains: 2-carboxy-1,4-naphthoquinol biosynthesis; demethylmenaquinol-9 biosynthesis; nonaprenyl diphosphate biosynthesis I